SEED subsystem: Potassium homeostasis

General overview:
Potassium homeostasis is one of the central attributes of any live cell. It effects membrane potential and almost all membrane-related functions, it reacts to changes in osmotic strength, pH and cell volume balancing effected processes and bringing cell to a new funtional equlibrium. Changes in potassium efflux were adopted as a downstream effector by different signaling systems.
Efflux:
KefC is a glutathione-gated K(+)-efflux system that is widespread in Gram-negative bacteria and which plays a role in the protection of cells from the toxic effects of electrophilic reagents.KefC protein is composed of one or more identical subunits that interact in the membrane.KefB and KefC systems are gated by glutathione metabolites (such as N-ethylmaleimide (NEM)) and that the degree to which they are activated is dependent upon the nature of the substituent on the sulphydryl group.
These two genes encode the major paths for NEM-stimulated efflux. However, neither efflux system appears to be a significant path of K+ efflux produced by high turgor pressure, by alkalinization of the cytoplasm, or by addition of high concentrations of 2,4-dinitrophenol. Therefore, this species must have at least one other system, besides those encoded by kefB and kefC, capable of mediating a high rate of K+ efflux. The high, spontaneous rate of K+ efflux characteristic of the kefC121 mutation increases further when the strain is treated with NEM. Therefore, the mutational defect that leads to spontaneous efflux in this strain does not abolish the site(s) responsible for the action of NEM. It was also shown that KefA is a cation-specific channel involved in osmotic adaptation and is functionally coupled to mechanosensitive channels in the cytoplasmic membrane of Escherichia coli.
We can expect that homologs to KefC,B,KL are responsible for glutathione dependent efflux in other bacteria as weel.
KefA, MSC may be responsible for mechanosensitive potassium efflux,
Voltage gated channels have been found in bacteria and eukarya though in the latter they are more diversed and generally more significant. Potassium voltage-gated channel subfamily B was found only in eukarya.Here we include only two members of this protein family, more as an illustration of their specific occurance.
Uptake:
kup (high sensitive K intake system) and TrkA -low sensetivity homologs may be induced by potassium deprivation. The latter is also required for serum, protamine, and some antibiotics resistance in a number of pathogenes.
The molecular basis of potassium uptake in cyanobacteria has not been elucidated. However, genes known from other bacteria to encode potassium transporters can be identified in the genome of Synechocystis sp. strain PCC 6803. Mutants defective in kdpA and ntpJ were generated and characterized to address the role of the Kdp and KtrAB systems in this strain. KtrAB is crucial for K(+) uptake, as the DeltantpJ mutant shows slowed growth, slowed potassium uptake kinetics, and increased salt sensitivity. The DeltakdpA mutant has the same phenotype as the wild type even at limiting potassium, but a DeltakdpADeltantpJ double mutant is not viable, indicating a role of Kdp for potassium uptake when the Ktr system is not functioning.(FEBS Lett. 2003 Jul 31;548(1-3):53-8)
SKC1-the small K+ channel from Streptomyces lividans (SKC1).It behaves as a pH-gated K+ channel in which protonation of one or more residues promotes channel opening(Biochemistry. 1998 Mar 10;37(10):3229-36)

Due to a restriction of a number of major code variants to 9 our classification is pretty much arbitrary. Each combination of transporters present in an organism has a functional meaning and an unique significance.